Candidate Homo sapiens genes, from OCR of the figure and alias matching: NOS1, XDH, PPAT, ARG2, GMPS, GPT2, GDA, APRT, ADA, GLS2, ASNS, GLS, ADK, PARS2, EPO, GUK1, NT5M, UCK1, UCK2, NT5C1B, AICDA, APOBEC4, CAD, UPB1, CDA, ME3, DLAT, DHODH, UMPS, DLD, PKLR, PC

Caption: Discovery of metabolic pathway identified in both optimal cutting temperature-embedded and formalin-fixed paraffin-embedded samples. Topology networks of (A) purine metabolism pathway, (B) proline metabolism pathway, (C) pyrimidine metabolism pathway and (D) glycolysis and gluconeogenesis pathway illustrated by Cytoscape software. Circles represent genes and hexagons represent metabolites. Gradient from red to purple indicates the up- or downregulation of the metabolites.
Paper: UPLC-MS/MS-based metabolomic characterization and comparison of pancreatic adenocarcinoma tissues using formalin-fixed, paraffin-embedded and optimal cutting temperature-embedded materials. Di Feng, et al. Int J Oncol. 2019 Dec;55(6):1249-1260. PMC6831194, F5
Pathway figure: Discovery of metabolic pathway identified in both optimal cutting temperature-embedded and formalin-fixed paraffin-embedded samples
